Reaction: 2-oxo-2H-pyran-4,6-dicarboxylate + H2O = (1E)-4-oxobut-1-ene-1,2,4-tricarboxylate + H(+)
Mass and charge balanced.
Compounds:
- 2-oxo-2H-pyran-4,6-dicarboxylate (MNXM1211; chebi:58304), C7H2O6, charge -2, SMILES O=C1C=C(C(=O)[O-])C=C(C(=O)[O-])O1
- H2O (WATER; mnx:WATER), H2O, charge 0, SMILES [H]O[H]
- (1E)-4-oxobut-1-ene-1,2,4-tricarboxylate (MNXM162444; chebi:57471), C7H3O7, charge -3, SMILES O=C([O-])/C=C(\CC(=O)C(=O)[O-])C(=O)[O-]
- H(+) (MNXM1; mnx:PROTON), H, charge 1, SMILES [H+]

The same reaction in each source database:
- KEGG: 2-Pyrone-4,6-dicarboxylate + H2O <=> (1E)-4-Oxobut-1-ene-1,2,4-tricarboxylate
- MetaCyc: 2-pyrone-4,6-dicarboxylate + H2O => (1E)-4-oxobut-1-ene-1,2,4-tricarboxylate + H+
- Rhea: 2-oxo-2H-pyran-4,6-dicarboxylate + H2O = (1E)-4-oxobut-1-ene-1,2,4-tricarboxylate + H(+)
- ModelSEED: H2O + 2-Pyrone-4,6-dicarboxylate = H+ + 4-Oxalomesaconate

Names: 2-pyrone-4,6-dicarboxylate lactonohydrolase; 2-pyrone-4,6-dicarboxylate hydrolase; 2-oxo-2H-pyran-4,6-dicarboxylate lactonohydrolase; 2-pyrone-4,6-dicarboxylate lactonase; RXN-2462.c
EC numbers: 3.1.1.57 (2-pyrone-4,6-dicarboxylate lactonase)
Source identifiers: KEGG R04277, MetaCyc RXN-2462, Rhea 10644, ModelSEED rxn23791
MetaNetX MNXR125611
